Relations of Homo sapiens OGFOD1 in Comparative Toxicogenomics Database, through Pathway Commons
Gene-to-gene relations here were derived automatically, often by joining two papers through a shared chemical. They need not mean that one gene acts on the other.

OGFOD1 has its expression controlled by NOG [PMID 27188386].
OGFOD1 is affected by 17beta-estradiol [PMID 20660070, 31614463]; Arsenic Trioxide [PMID 25555879]; L-ascorbic acid [PMID 25555879]; Lactic Acid [PMID 30851411]; N(alpha)-methyl-L-tryptophan [PMID 31054353]; Resveratrol [PMID 23557933]; Vitamin E [PMID 19244175]; afimoxifene [PMID 21233418]; all-trans-retinoic acid [PMID 33167477]; aristolochic acid A [PMID 33212167]; cadmium atom [PMID 24376830]; cisplatin [PMID 19561079]; coumestrol [PMID 19167446]; cyclosporin A [PMID 20106945]; dorsomorphin [PMID 27188386]; doxorubicin [PMID 29803840]; entinostat [PMID 26272509, 27188386]; estrogen [PMID 21233418]; lead(0) [PMID 19921347]; methotrexate [PMID 24449571]; methyl methanesulfonate [PMID 23649840, 26011545]; methylmercury chloride [PMID 28001369]; nickel atom [PMID 25583101]; phenobarbital [PMID 19159669]; progesterone [PMID 20660070].
OGFOD1 is affected by trichostatin A [PMID 24935251]; urethane [PMID 28818685]; valproic acid [PMID 23179753, 25979313, 26272509, 27188386, 29154799].